MNXR115804: D-glutamate transferase

Reaction: D-glutamine + D-glutamate = gamma-D-glutamyl-D-glutamate + NH4(+)
Mass and charge balanced.
EC numbers: 2.3.2.1 (D-glutamyltransferase)

The same reaction in each source database:
- MetaCyc D-GLUTAMYLTRANSFERASE-RXN (D-glutamate transferase): D-glutamine + D-glutamate = 5-D-glutamyl-D-glutamate + ammonium
- Rhea 35623: D-glutamine + D-glutamate = gamma-D-glutamyl-D-glutamate + NH4(+)
- ModelSEED rxn19370 (D-glutamate transferase; D-GLUTAMYLTRANSFERASE-RXN.c): D-Glutamate + D-Glutamine = NH3 + gamma-glutamyl-D-glutamate
- ModelSEED rxn40768 (D-glutamate transferase): D-Glutamate + D-Glutamine = NH4+ + gamma-glutamyl-D-glutamate
